Pathway figure: Wheels of fine-tuning for the PI3K/Akt signaling pathway
Paper: The Impact of the PI3K/Akt Signaling Pathway in Anxiety and Working Memory in Young and Middle-Aged PDK1 K465E Knock-In Mice. Lydia Giménez-Llort, et al. Front Behav Neurosci. 2020;14:61. PMC7225327, F7

Caption: Wheels of fine-tuning for the PI3K/Akt signaling pathway. Illustration of the meaningful behavioral correlates among variables of the different tests in the whole sample of animals, PDK1−/− and age-matched wild-type (WT; PDK1+/+) mice. Spearman’s correlation analyzed the relationship between behavioral variables of the four behavioral tests and with somatic growth (body weight). *P value < 0.05 was taken as statistically significant. Positive (black) and negative (red) statistically significant correlations are plotted, with thickness of the dotted (*P < 0.05) and unbroken (**P < 0.01) lines being proportional to the statistically significant value of the correlation.
